RHEA:60088: 3beta-hydroxysteroid-4beta-carboxylate 3-dehydrogenase (decarboxylating)

Enzyme classification: EC 1.1.1.417, 3beta-hydroxysteroid-4beta-carboxylate 3-dehydrogenase (decarboxylating)
Equation: a 3beta-hydroxy-4alpha-methylsteroid-4beta-carboxylate + NADP(+) = a 4alpha-methyl-3-oxosteroid + CO2 + NADPH
Left side:
- a 3beta-hydroxy-4alpha-methylsteroid-4beta-carboxylate [3β-hydroxy-4α-methylsteroid-4β-carboxylate]: CHEBI:143569; formula C21H32O3R, charge -1; SMILES *C1CCC2C3CCC4C(C)(CC[C@H](O)[C@]4(C)C(=O)[O-])C3CCC12C
- NADP(+) [NADP(3−)]: CHEBI:58349; formula C21H25N7O17P3, charge -3; SMILES NC(=O)c1ccc[n+]([C@@H]2O[C@H](COP(=O)([O-])OP(=O)([O-])OC[C@H]3O[C@@H](n4cnc5c(N)ncnc54)[C@H](OP(=O)([O-])[O-])[C@@H]3O)[C@@H](O)[C@H]2O)c1
Right side:
- a 4alpha-methyl-3-oxosteroid [4α-methyl-3-oxosteroid]: CHEBI:143570; formula C20H31OR, charge 0; SMILES *C1CCC2C3CCC4[C@H](C)C(=O)CCC4(C)C3CCC12C
- CO2 [carbon dioxide]: CHEBI:16526; formula CO2, charge 0; SMILES O=C=O
- NADPH [NADPH(4−)]: CHEBI:57783; formula C21H26N7O17P3, charge -4; SMILES NC(=O)C1=CN([C@@H]2O[C@H](COP(=O)([O-])OP(=O)([O-])OC[C@H]3O[C@@H](n4cnc5c(N)ncnc54)[C@H](OP(=O)([O-])[O-])[C@@H]3O)[C@@H](O)[C@H]2O)C=CC1
Reaction SMILES (left to right): *C1CCC2C3CCC4C(C)(CC[C@H](O)[C@]4(C)C(=O)[O-])C3CCC12C.NC(=O)C1=CC=C[N+]([C@@H]2O[C@H](COP(=O)([O-])OP(=O)([O-])OC[C@H]3O[C@@H](N4C=NC5=C4N=CN=C5N)[C@H](OP(=O)([O-])[O-])[C@@H]3O)[C@@H](O)[C@H]2O)=C1>>*C1CCC2C3CCC4[C@H](C)C(=O)CCC4(C)C3CCC12C.O=C=O.NC(=O)C1=CN([C@@H]2O[C@H](COP(=O)([O-])OP(=O)([O-])OC[C@H]3O[C@@H](N4C=NC5=C4N=CN=C5N)[C@H](OP(=O)([O-])[O-])[C@@H]3O)[C@@H](O)[C@H]2O)C=CC1
Status: approved, chemically balanced.
Gene Ontology function: GO:0000252 3-beta-hydroxysteroid dehydrogenase [NAD(P)+]/C4-decarboxylase activity
Cross-references: MetaCyc RXN-20109; KEGG R12362
Specific form of: a 3beta-hydroxysteroid-4alpha-carboxylate + NADP(+) = a 3-oxosteroid + CO2 + NADPH (RHEA:34771)
General form of 1 reaction(s):
- 4beta-carboxy-4alpha-methyl-5alpha-cholesta-8,24-dien-3beta-ol + NADP(+) = 3-dehydro-4alpha-methylzymosterol + CO2 + NADPH (RHEA:60096)

Enzymes curated in Swiss-Prot (1 proteins, 1 organisms):
- Methylococcus capsulatus (strain ATCC 33009 / NCIMB 11132 / Bath): sdmB, Sterol demethylase protein B (Q60A54; experimental; PMID:29784781)

Literature: PMID:29784781
